TMBIM6 (transmembrane BAX inhibitor motif containing 6)
Homo sapiens, CollecTRI2

Regulator class: other regulator or complex
Content: signed links from curated resources and from text mining of abstracts (ExTRI2); counts in brackets are statements of an increase or a decrease

Repressed targets (1):
- EDEM1 (ER degradation enhancing alpha-mannosidase like protein 1): GOA; PMID 19328063
